A-dmDT390-bisFv(UCHT1) Drug Metabolism (SMP0130144)

Organism: Homo sapiens
Category: Metabolite Pathway / Metabolic

Compounds and other labels in the diagram
Amino acids; Protein